secretoglobin family 1C
KEGG ortholog K25465
Symbol: SCGB1C

Genes in model organisms
* Homo sapiens (human): SCGB1C1, SCGB1C2
